Reaction: PMF [side 1] + (R)-carnitine [side 2] = PMF [side 2] + (R)-carnitine [side 1]
Mass and charge balanced. Transport between compartments.
Compounds:
- PMF (MNXM01; mnx:PMF), H, charge 1, SMILES [H+]
- (R)-carnitine (MNXM1105737; chebi:16347), C7H15NO3, charge 0, SMILES C[N+](C)(C)C[C@H](O)CC(=O)[O-]

The same reaction in each source database:
- BiGG: H+ [cytosol] + L-Carnitine [extracellular] = L-Carnitine [cytosol] + H+ [extracellular]

Names: L-carnitine outward transport (H+ antiport)

Source identifiers: BiGG CRNtHa
MetaNetX MNXR96910
